OR1D5: pathway-derived functional interactions
Reactome functional interaction network. Organism: Homo sapiens.

- OR1D5 is functionally linked, without direction, to [same complex, shared input] GNAL, GNB1, GNG13.